The MEP pathway for the synthesis of essential 5-carbon isoprenoid precursors, DMADP and IDP
Synthesis and Evaluation of Fluoroalkyl Phosphonyl Analogs of 2-C-Methylerythritol Phosphate as Substrates and Inhibitors of IspD from Human Pathogens. David Bartee, et al. J Org Chem. 2018 Sep 7;83(17):9580-9591. PMC6133773, S1
